BREAKFIELD_PREDICTED_ATH-MIR157D
Arabidopsis thaliana, PlantGSEA

Predicted targets of ath-miR157d according to Breakfield et al., Genome Research 2011.

Collection: other

Genes (19):
ABCI15, AT1G48090, AT1G69170, AT2G03750, AT2G45990, AT5G50130, AT5G53540, CYP76C7, EYA, SPL10, SPL11, SPL13A, SPL13B, SPL15, SPL2, SPL4, SPL5, SPL9, STRS2
